MNXR180256: TR_met5_c_v

Reaction: 1-O-(trans-sinapoyl)-beta-D-glucose [side 1] = 1-O-(trans-sinapoyl)-beta-D-glucose [side 2]
Mass and charge balanced. Transport between compartments.
Compounds:
- 1-O-(trans-sinapoyl)-beta-D-glucose (MNXM1106720; chebi:16546), C17H22O10, charge 0, SMILES COC1=CC(/C=C/C(=O)O[C@@H]2O[C@H](CO)[C@@H](O)[C@H](O)[C@H]2O)=CC(OC)=C1O

The same reaction in each source database:
- ModelSEED rxn33020 (TR_met5_c_v): 1-O-Sinapoyl-beta-D-glucose [inside] = 1-O-Sinapoyl-beta-D-glucose [outside]
